MNXR103671: Glycine N-Acyltransferase

Reaction: (2S)-2-methylbutanoyl-CoA (MNXM1364163) + glycine (MNXM29) = N-(2-methylbutanoyl)glycine (MNXM35282) + CoA (MNXM727276)
Mass and charge balanced.

The same reaction in each source database:
- BiGG RE2428M (Glycine N-Acyltransferase): Coenzyme A + H+ + 2-methylbutyrylglycine = Glycine + 2-Methylbutanoyl-CoA
- VMH RE2428M: 2-methylbutanoyl-CoA(4-) + Glycine => h + Coenzyme A + 2-methylbutyrylglycine
